Enzyme: MAPK4 (mitogen-activated protein kinase 4)
Species: Homo sapiens
Database: iPTMnet

Substrates (phosphorylation sites) (2):
- MAPK4 (mitogen-activated protein kinase 4): S196 (HPRD); PMID 1319925
- MAPKAPK5 (MAPK activated protein kinase 5): T182 (neXtProt); T182 (UniProt); PMID 19473979, 19690332
